MNXR144924: A galactosidase galactose oligosaccharides

Reaction: D-Galactose (MNXM1364488) = Galactose oligosaccharide (MNXM731860) + H2O (WATER)
Not balanced or not checked.
Compounds:
- D-Galactose (MNXM1364488; biggM:gal), C6H12O6, charge 0, SMILES OC[C@H]1O[C@H](O)[C@H](O)[C@@H](O)[C@H]1O
- Galactose oligosaccharide (MNXM731860; biggM:galogs)
- H2O (WATER; mnx:WATER), H2O, charge 0, SMILES [H]O[H]
EC numbers: 3.2.1.22 (alpha-galactosidase)

The same reaction in each source database:
- BiGG GALS2 (A galactosidase galactose oligosaccharides): D-Galactose = H2O H2O + Galactose oligosaccharide C6H10O5
